Organism: Pseudomonas fluorescens (strain SBW25)

Sub-pathway: D-ribose 5-phosphate from beta-D-ribopyranose
Step 1 of 2: D-ribose pyranase, gene rbsD (PFLU_4155), UniProt C3JZP4, EC 5.4.99.62
  beta-D-ribopyranose = beta-D-ribofuranose [RHEA:25432]
  Location: Cytoplasm
  Evidence for the pathway: by sequence model

Pathway: D-ribose degradation (carbohydrate metabolism) in Pseudomonas fluorescens (strain SBW25).
